Nitrogen Metabolism in Shigella flexneri 2a str. 2457T
Subsystem of iS_1188, a genome-scale metabolic model of Shigella flexneri 2a str. 2457T. It holds 8 reactions and 13 genes.

1. NADH:flavorubredoxin oxidoreductase, EC 1.7.1.14
   H+ + NADH + 2 Nitric oxide -> H2O + Nitrous oxide + NAD+  (cytosol)
   Genes: S2924 and ygbD

2. Nitrate reductase (Ubiquinol-8)
   Nitrate [periplasm] + Ubiquinol-8 [cytosol] -> H2O [periplasm] + Nitrite [periplasm] + Ubiquinone-8 [cytosol]
   Genes: (napB and napA) and napC and napG and napH

3. Nitrite Reductase (Ubiquinole-8, periplasm)
   2 H+ [periplasm] + Nitrite [periplasm] + 3 Ubiquinol-8 [cytosol] -> 2 H2O [periplasm] + Ammonium [periplasm] + 3 Ubiquinone-8 [cytosol]
   Genes: nrfA and nrfB and nrfC and nrfD

4. Nitrite Reductase (Menaquinole-8, periplasm)
   2 H+ [periplasm] + 3 Menaquinol 8 [cytosol] + Nitrite [periplasm] -> 2 H2O [periplasm] + 3 Menaquinone 8 [cytosol] + Ammonium [periplasm]
   Genes: nrfA and nrfB and nrfC and nrfD

5. Nitrate reductase (Menaquinol-8) (periplasm), EC 1.7.99.4
   Menaquinol 8 [cytosol] + Nitrate [periplasm] -> H2O [periplasm] + Menaquinone 8 [cytosol] + Nitrite [periplasm]
   Genes: (napB and napA) and napC

6. Nitric oxide dioxygenase, EC 1.14.12.17
   NADH + 2 Nitric oxide + 2 O2 -> H+ + NAD+ + 2 Nitrate  (cytosol)
   Genes: hmpA

7. Nitric oxide dioxygenase, EC 1.14.12.17
   NADPH + 2 Nitric oxide + 2 O2 -> H+ + NADP+ + 2 Nitrate  (cytosol)
   Genes: hmpA

8. Ureidoglycolate hydrolase, EC 3.5.3.19, 3.5.1.116
   H2O + 2 H+ + (-)-Ureidoglycolate -> CO2 + Glyoxylate + 2 Ammonium  (cytosol)
   Genes: ybbT